CCR10 (chemokine (C-C motif) receptor 10)
Signalling relations curated in SPIKE. Organism: Homo sapiens.

- Member of: Rhodopsin-gamma (family)
- Interacts with: KIAA1549L (Y2H) [PMID 14667819]; GRB2 [PMID 17474147]; NCK1 [PMID 17474147]; FYN [PMID 17474147]; PRRC2A (IP) [PMID 14667819, 16713569]; SLK [PMID 17474147]